MNXR119772: reaction in the MetaNetX namespace

Reaction: sulfinosuccinate + H2O = H(+) + succinate + sulfite
Mass and charge balanced.
Compounds:
- sulfinosuccinate (MNXM148513; metacycM:CPD-17260), C4H3O6S, charge -3, SMILES O=C([O-])CC(C(=O)[O-])S(=O)[O-]
- H2O (WATER; mnx:WATER), H2O, charge 0, SMILES [H]O[H]
- H(+) (MNXM1; mnx:PROTON), H, charge 1, SMILES [H+]
- succinate (MNXM25; chebi:30031), C4H4O4, charge -2, SMILES O=C([O-])CCC(=O)[O-]
- sulfite (MNXM726339; chebi:17359), O3S, charge -2, SMILES O=S([O-])[O-]

The same reaction in each source database:
- MetaCyc RXN-16015: sulfinosuccinate + H2O => succinate + sulfite + H+
- ModelSEED rxn42044: H2O + sulfinosuccinate = Succinate + Sulfite
